ADGRV1: pathway-derived functional interactions
Reactome functional interaction network. Organism: Homo sapiens.

ADGRV1 is acted on by [expression control] EP300.
ADGRV1 is functionally linked, without direction, to [same reaction] EGR2, SOX10.